SULT2A1: innate immunity interactions
Curated in InnateDB. Organism: Homo sapiens.

STAT3 interacts with SULT2A1 (physical association). pull down, epithelial cell, embryonic kidney cell line, PMID 21988832; affinity chromatography technology, PMID 21988832